Pulmonary inflammation
Key event 2010, AOP-Wiki

Level of organisation: Organ
Upstream events: Activation of inflammation pathway; Increase, Oxidative Stress
Downstream events: Chronic obstructive pulmonary disease

Part of:
- Adverse outcome pathway of PM-induced respiratory toxicity (AOP 452, as key event)
- AOPs of amorphous silica nanoparticles: ROS-mediated oxidative stress increased respiratory dysfunction and diseases. (AOP 481, as key event)